Larocque2014 - Metabolic reconstruction of Clostridium difficile pathogenic strain 630 (iMLTC806cdf) (BioModels MODEL1409240004): genome-scale metabolic model of Clostridioides difficile 630
In the current work, we present the first extensively curated metabolic network reconstruction for C. difficile (strain 630) i MLTC806cdf and validate it with experimental data on essential metabolites and carbon sources. We compare i MLTC806cdf to existing networks showing the importance of manual curation and using the network to predict essential genes. The predictions agree with experimental data for B. subtilis (the closest organism for which such data is available). We detect potential cross-reactivity targets for each of these genes using a variety of methods combining systems and structural computational biology and determine that for only 4 out of 76 predicted essential genes, if exiting, the potential human cross-reactivity targets are themselves essential in the human metabolic network reconstruction RECON2. For a number of essential genes, we find potential binding small molecules, including approved drugs such as Ribavirin, which may inhibit the respective gene products. We hope that i MLTC806cdf will find further use in the community and the results here lead to the development of novel antibiotics against C. difficile infections.

The model has 1219 reactions, 1756 metabolites and 0 genes. Metabolites by compartment: cytosol 1521, boundary 118, extracellular 117.

Subsystems (reactions, genes):
- Reactions with no subsystem: 128, 0
- Secretion: 116, 0
- Pyrimidine metabolism: 76, 0
- Purine metabolism: 75, 0
- Exchange: 61, 0
- Vitamin B12 and protoheme metabolism: 42, 0
- ATP-driven transport: 39, 0
- secondary transporters: 38, 0
- Transport of unknown mechanism: 34, 0
- Alanine, aspartate and glutamate metabolism: 29, 0
- Cysteine and methionine metabolism: 28, 0
- Fructose and mannose metabolism: 26, 0
- Glycolysis / Gluconeogenesis: 26, 0
- Pyruvate metabolism: 26, 0
- Glycine, serine and threonine metabolism: 25, 0
- Butanoate metabolism: 21, 0
- Pentose phosphate pathway: 21, 0
- Pantothenate and CoA biosynthesis: 19, 0
- Phenylalanine, tyrosine and tryptophan biosynthesis: 19, 0
- Terpenoid backbone biosynthesis: 19, 0
- Nicotinate and nicotinamide metabolism: 18, 0
- PEP-dependent transporter: 18, 0
- Valine, leucine and isoleucine metabolism: 18, 0
- Arginine and proline metabolism: 16, 0
- One carbon pool by folate: 15, 0
- Starch and sucrose metabolism: 15, 0
- Thiamine metabolism: 15, 0
- Amino sugar and nucleotide sugar metabolism: 14, 0
- Galactose metabolism: 12, 0
- Glycerolipid metabolism: 12, 0
- Lysine biosynthesis: 12, 0
- Stickland reaction: 12, 0
- Folate biosynthesis: 11, 0
- Glyoxylate and dicarboxylate metabolism: 11, 0
- Histidine metabolism: 11, 0
- Riboflavin metabolism: 11, 0
- Citrate cycle (TCA cycle): 10, 0
- Glycerophospholipid metabolism: 10, 0
- Pentose and glucuronate interconversions: 10, 0
- Phosphonate and phosphate metabolism: 10, 0
- Ubiquinone and other terpenoid-quinone biosynthesis: 10, 0
- Biomass Equation: 8, 0
- Oxidoreduction of electron transfer metabolites: 8, 0
- Fatty acid degradation: 7, 0
- Sulfite metabolism: 7, 0
- Vitamin B6 metabolism: 7, 0
- Channel-type facilitator: 6, 0
- Leucine Fermentation: 6, 0
- Lysine degradation: 6, 0
- Nitrite metabolism: 6, 0
- Teichoic acid biosynthesis: 6, 0
- diffusion: 6, 0
- D-Arginine and D-ornithine metabolism: 5, 0
- ATP driven transport: 1, 0
- Stickland Reaction: 1, 0

Biomass reaction Biomass Reaction: 40 H2O + 40 ATP + 0.4 protein + 0.12 ribonucleic acid + 0.03 deoxyribonucleic acid + 0.07 lipid + 0.24 Cell Wall + 0.14 Solute Pools => 40 phosphate + 40 ADP + Biomass